Reaction: (2S)-liquiritigenin + [Reduced NADPH---hemoprotein reductase] + O2 = 4',7-dihydroxyflavone + [Oxidized NADPH---hemoprotein reductase] + 2 H2O
Not balanced or not checked.
Compounds:
- (2S)-liquiritigenin (MNXM1370925; chebi:28777), C15H12O4, charge 0, SMILES O=C1C[C@@H](C2=CC=C(O)C=C2)OC2=C1C=CC(O)=C2
- [Reduced NADPH---hemoprotein reductase] (MNXM728239; keggC:C03024)
- O2 (MNXM735438; chebi:15379), O2, charge 0, SMILES O=O
- 4',7-dihydroxyflavone (MNXM6132; chebi:29503), C15H10O4, charge 0, SMILES O=C1C=C(C2=CC=C(O)C=C2)OC2=C1C=CC(O)=C2
- [Oxidized NADPH---hemoprotein reductase] (MNXM729103; keggC:C03161)
- H2O (WATER; mnx:WATER), H2O, charge 0, SMILES [H]O[H]

The same reaction in each source database:
- KEGG: Liquiritigenin + [Reduced NADPH---hemoprotein reductase] + Oxygen <=> 7,4'-Dihydroxyflavone + [Oxidized NADPH---hemoprotein reductase] + 2 H2O

Names: liquiritigenin,[reduced NADPH---hemoprotein reductase]:oxygen oxidoreductase (7,4'-dihydroxyflavone-forming); flavone synthase II
EC numbers: 1.14.19.76 (flavone synthase II)
Source identifiers: KEGG R12277
MetaNetX MNXR163746
